undecaprenyl phosphate-L-Ara4FN transferase (Undecaprenyl-phosphate 4-deoxy-4-formamido-L-arabinose transferase, arnC, UniProt P77757)

Organism: Escherichia coli K-12
EC: 2.4.2.53

Reactions catalysed:
UDP-4-deoxy-4-formamido-β-L-arabinopyranose + di-trans,octa-cis-undecaprenyl phosphate => UDP + 4-deoxy-4-formamido-α-L-arabinopyranosyl ditrans,octacis-undecaprenyl phosphate

Function:
Involved in phosphotransferase activity, for other substituted phosphate groups. Catalyzes the transfer of 4-deoxy-4-formamido-L- arabinose from UDP to undecaprenyl phosphate. The modified arabinose is attached to lipid A and is required for resistance to polymyxin and cationic antimicrobial peptides.